CO2 fixation into oxaloacetate (anaplerotic)

Organisms with evidence: Arabidopsis thaliana col, Methanothermobacter thermautotrophicus Delta H
Source: MetaCyc

Identifier: PWYQT-4429
Synonyms: CO2 fixation into oxaloacetic acid (anaplerotic)
Pathway class: CO2 Fixation
Expected taxonomic range: Cyanobacteriota; Archaea; Viridiplantae
References: PMID 17894783, 9478969, 16283377, 10515911, 20202167

Summary:
This anapleurotic pathway replenishes the intermediates of the TCA cycle I (prokaryotic).

Phosphoenolpyruvate carboxylase (PEPC) is an enzyme often associated with photosynthesis in C4 plants such as Zea mays (see C4 photosynthetic carbon assimilation cycle, NADP-ME type). However, in C3 plants, such as Arabidopsis thaliana, this enzyme plays a role in several processes such as replenishing depleted TCA cycle compounds that have been used for nitrogen assimilation or other tasks [PMID 17894783, 20202167].

The enzyme, which is the major anapleurotic source for the replenishement of TCA cycle intermediates, achieves this function by fixing CO2 into oxaloacetate.

The pathway also plays an important part in some autotrophic bacteria and archaea such as the thermophilic methanogenic archaebacterium Methanothermobacter thermautotrophicus. The organism is an autotrophic anaerobe that can grow on a gas mixture of CO2 and H2 as its carbon and energy sources, respectively. One of the mechanisms by which the organism fixes CO2 is by pyruvate carboxylase [PMID 9478969].

The enzyme accepts only hydrogen carbonate molecules, which are catalytically produced from CO2 by the enzyme carbonic anhydrase [PMID 10515911].

Reactions in order:
1. CO2 + H2O <=> hydrogencarbonate + H+ (EC 4.2.1.1; RXN0-5224)
   enzyme: β-carbonic anhydrase [Flaveria bidentis], encoded by CA3 (Q84Y09); cofactors: Zn2+
   enzyme: carbonic anhydrase [Methanothermobacter thermautotrophicus], encoded by cab (Q50565); cofactors: Zn2+
   enzyme: carbonic anhydrase [Escherichia coli], encoded by can (b0126); cofactors: Zn2+; located in cytosol
   enzyme: carbonate dehydratase [Arabidopsis thaliana], encoded by CA1 (At3g01500); located in chloroplast
   enzyme: carbonic anhydrase [Homo sapiens], encoded by CA1 (P00915); located in extracellular space, cytoplasm
   enzyme: carbonic anhydrase [Escherichia coli], encoded by cynT (b0339); cofactors: Zn2+; inhibited by acetazolamide, cyanate; located in cytosol
   enzyme: carbonate dehydratase [Zea mays], encoded by CA2
   enzyme: carbonate dehydratase [Parasynechococcus marenigrum WH 8102], encoded by ndhA (SYNW2274), ndhB (SYNW1873), ndhC (SYNW0207), ndhE (Q7U405), ndhH (SYNW2299), ndhI (SYNW2273), ndhJ (SYNW0209), ndhK (SYNW0208), ndhL (SYNW1521), ndhM (SYNW2258), ndhN (SYNW2066); located in thylakoid membrane
   enzyme: carbonate dehydratase [Parasynechococcus marenigrum WH 8102], encoded by ndhG (Q7U404); located in inner membrane (sensu Gram-negative Bacteria)
   enzyme: carbonate dehydratase [Parasynechococcus marenigrum WH 8102], encoded by ndhO (SYNW2219); located in thylakoid membrane, inner membrane (sensu Gram-negative Bacteria)
   enzyme: carbonate dehydratase [Parasynechococcus marenigrum WH 8102], encoded by ndhD4 (Q7U5J4), ndhF4 (Q7U5J3); located in membrane
   enzyme: carbonate dehydratase [Parasynechococcus marenigrum WH 8102], encoded by cupB (Q7U5J5)
2. phosphoenolpyruvate + hydrogencarbonate => phosphate + oxaloacetate (EC 4.1.1.31; PEPCARBOX-RXN)
   enzyme: phosphoenolpyruvate carboxylase, gene not recorded
   enzyme: phosphoenolpyruvate carboxylase [Arabidopsis thaliana], encoded by PPC3 (At3g14940); located in cytosol
   enzyme: phosphoenolpyruvate carboxylase, gene not recorded; cofactors: Mg2+; activated by β-D-glucose 6-phosphate (allosteric), glycine (allosteric); inhibited by (S)-malate (allosteric), L-aspartate (allosteric)
   enzyme: phosphoenolpyruvate carboxylase [Methanothermobacter thermautotrophicus], encoded by ppcA (MTH_943); activated by Mg2+ (allosteric); inhibited by GTP, L-aspartate, ATP, potassium chloride, sodium chloride, ADP
   enzyme: phosphoenolpyruvate carboxylase [Methylobacterium extorquens], encoded by ppcA (MexAM1_META1p1732)
   enzyme: phosphoenolpyruvate carboxylase, gene not recorded; activated by phosphate
   enzyme: phosphoenolpyruvate carboxylase [Escherichia coli], encoded by ppc (b3956); cofactors: Mg2+; activated by dioxane, acetyl-CoA (allosteric), β-D-fructose 1,6-bisphosphate (allosteric), GTP (allosteric), CDP, CMP, an alcohol; inhibited by L-aspartate (allosteric), (S)-malate (allosteric), (RS)-phosphomalate, phospholactate (competitive); located in cytosol
   enzyme: phosphoenolpyruvate carboxylase [Zea mays], encoded by pep1; located in cytoplasm

Genes (26): CA3, cab, can, CA1, cynT, CA2, ndhA, ndhB, ndhC, ndhE, ndhG, ndhH, ndhI, ndhJ, ndhK, ndhL, ndhM, ndhN, ndhO, ndhD4, ndhF4, cupB, PPC3, ppcA, ppc, pep1
